7-Hydroxychlorophyllide a (cpd16354) in ModelSEED biochemistry

formula C35H33MgN4O6, charge -1, mass 629.0; SMILES C=CC1:C(C):C2:C:C3:[N]4->[Mg]56[N]:2:C:1:C:C1:C(CO):C(CC):C(:C:C2:C(C):C7:C(:C(:C:4[C@@H](CCC(=O)[O-])[C@@H]3C)C(C(=O)OC)C7=O):[N]:25):[N]:1~6; InChIKey XSCIIJKYKQTGAH-YYYKKKMMSA-M

Synonyms: 7(1)-Hydroxychlorophyllide a; 7-hydroxychlorophyllide a (misleading); 71-hydroxychlorophyllide a

KEGG C16540; MetaCyc CPD-7015

Formed in:
- NADPH + O2 + H+ + Chlorophyllide => H2O + NADP + 7-Hydroxychlorophyllide a (rxn11737, EC 1.13.12.14, 1.14.13.122)
- Chlorophyllide => 7-Hydroxychlorophyllide a (rxn15936)
- NADPH + O2 + Chlorophyllide => NADP + 7-Hydroxychlorophyllide a (rxn30915)
Consumed in:
- NADPH + O2 + H+ + 7-Hydroxychlorophyllide a => 2 H2O + NADP + Chlorophyllide b (rxn11738, EC 1.13.12.14, 1.14.13.122)
- NAD + 7-Hydroxychlorophyllide a <=> NADH + H+ + Chlorophyllide b (rxn14031, EC 1.1.1.294)
- NADP + 7-Hydroxychlorophyllide a <=> NADPH + H+ + Chlorophyllide b (rxn14224, EC 1.1.1.294)
- NADPH + O2 + 7-Hydroxychlorophyllide a <=> NADP + Chlorophyllide b (rxn30916)
- NADPH + O2 + H+ + 7-Hydroxychlorophyllide a <=> H2O + NADP + 71-dihydroxychlorophyllide a (rxn40572)